A KEGG ortholog group

Pathways:
Viral protein interaction with cytokine and cytokine receptor (map04061)

Functional classification:
KEGG Orthology (KO) > Brite Hierarchies > Viral protein families > Viral proteins
Viral proteins > dsDNA viruses > Human herpesvirus 7
Viral network perturbations [br03223.html] > Cytokine-cytokine receptor interaction

This ortholog is HHV7 CC-chemokine receptor U12.
KEGG ortholog K23432
Symbol: HHV7-U12

References:
Tadagaki K et al. Reciprocal roles of cellular chemokine receptors and human herpesvirus 7-encoded chemokine receptors, U12 and U51. J Gen Virol 88:1423-8 (2007) doi:10.1099/vir.0.82665-0
